Organism: Wolinella succinogenes (strain ATCC 29543 / DSM 1740 / CCUG 13145 / JCM 31913 / LMG 7466 / NCTC 11488 / FDC 602W) (Vibrio succinogenes)

Sub-pathway: GMP from XMP (L-Gln route)
Step 1 of 1: GMP synthase [glutamine-hydrolyzing], gene guaA (WS1603), UniProt Q7M8K2, EC 6.3.5.2
  XMP + L-glutamine + ATP + H2O = GMP + L-glutamate + AMP + diphosphate + 2 H(+) [RHEA:11680]
  Evidence for the pathway: by sequence model

Pathway: GMP biosynthesis (purine metabolism) in Wolinella succinogenes (strain ATCC 29543 / DSM 1740 / CCUG 13145 / JCM 31913 / LMG 7466 / NCTC 11488 / FDC 602W) (Vibrio succinogenes).
